SynGO synapse annotation of P2rx1
Organism: Rattus norvegicus
Type: Gene Ontology causal activity model
Rationale: The paper defines pharmacological finger print to implicate P2Y receptors in modulation of transmitter release. Selected figures independently show subcellular fractionation/western blotting and immunocytochemical staining of isolated synaptosomes. Using commercial antibodies characterized for selective signal upon recombinant expression of cDNA the authors evidence both pre (Figure 5C) and post (6B) synaptic localization. 27/10/2017 Pim - The functional data shown in Figs.1-3 is not specific at the gene paralog level. Gene level involvement is inferred from the integration of gene expression data that assumes that the effects shown with non-specific pharmacological tools are mediated by the gene with the highest expression. - I agree to making this BP annotation w/o direct gene level intervention to capture the involvement of purinergic receptors at the synapse. - Two annotations will be made in this phase of the project relating to the data in Fig.3 ('regulation of presynaptic cytosolic calcium levels (GO:0099509)') and in Fig.1-2 ('regulation of SV exocytosis') - The signaling role of the receptors ('purinergic receptor signaling pathway (GO:0035587)') will be implemented in next phase of the project.. Experimental description: Materials and methods: Male Wistar (6-8 weeks of age 140-160g; Harlan Iberica, Barcelona, Spain) were used throughout this study.......

Annotated activities:
1. activity of P2rx1 [cell fractionation, immunodetection assay, pharmacological assay, qualitative western immunoblotting, radioisotope assay, wide-field fluorescence microscopy: PMID 16000618]
   part of: regulation of synaptic vesicle exocytosis (occurs in glutamatergic synapse (part of hippocampal formation)) [PMID 16000618]

Gene products: P2rx1